Mycotoxin biosynthesis in Stachybotrys chartarum (strain CBS 109288 / IBT 7711) (Toxic black mold) (Stilbospora chartarum)

Class: Mycotoxin biosynthesis

Member: FAD-dependent monooxygenase SAT1, gene SAT1, UniProt A0A084B9Y9, EC 1.-.-.-
  Cofactors: FAD
  Function: FAD-dependent monooxygenase; part of the satratoxin SC1 cluster involved in the biosynthesis of satratoxins, trichothecene mycotoxins that are associated with human food poisonings (PubMed:25015739). Satratoxins are suggested to be made by products of multiple gene clusters (SC1, SC2 and SC3) that encode 21 proteins in all, including polyketide synthases, acetyltransferases, and other enzymes expected to modify the trichothecene skeleton (PubMed:25015739). SC1 encodes 10 proteins, SAT1 to SAT10 (PubMed:25015739). The largest are SAT8, which encodes a putative polyketide synthase (PKS) with a conventional non-reducing architecture, and SAT10, a putative protein containing four ankyrin repeats and thus may be involved in protein scaffolding (PubMed:25015739). The putative short-chain reductase SAT3 may assist the PKS in some capacity (PubMed:25015739). SAT6 contains a secretory lipase domain and acts probably as a trichothecene esterase (PubMed:25015739). SAT5 encodes a putative acetyltransferase, and so, with SAT6, may affect endogenous protection from toxicity (PubMed:25015739). The probable transcription factor SAT9 may regulate the expression of the SC1 cluster (PubMed:25015739). SC2 encodes proteins SAT11 to SAT16, the largest of which encodes the putative reducing PKS SAT13 (PubMed:25015739). SAT11 is a cytochrome P450 monooxygenase, while SAT14 and SAT16 are probable acetyltransferases (PubMed:25015739). The SC2 cluster may be regulated by the transcription factor SAT15 (PubMed:25015739). SC3 is a small cluster that encodes 5 proteins, SAT17 to SAT21 (PubMed:25015739). SAT21 is a putative MFS-type transporter which may have a role in exporting secondary metabolites (PubMed:25015739). The four other proteins putatively encoded in SC3 include the taurine hydroxylase-like protein SAT17, the O-methyltransferase SAT18, the acetyltransferase SAT19, and the Cys6-type zinc finger SAT20, the latter being probably involved in regulation of SC3 expression (PubMed:25015739).
  Evidence for the pathway: experimental (PMID:25015739)
Member: Ankyrin repeat domain-containing protein SAT10, gene SAT10, UniProt A0A084B9Z8
  Function: Ankyrin repeat domain-containing protein; part of the satratoxin SC1 cluster involved in the biosynthesis of satratoxins, trichothecene mycotoxins that are associated with human food poisonings (PubMed:25015739). Satratoxins are suggested to be made by products of multiple gene clusters (SC1, SC2 and SC3) that encode 21 proteins in all, including polyketide synthases, acetyltransferases, and other enzymes expected to modify the trichothecene skeleton (PubMed:25015739). SC1 encodes 10 proteins, SAT1 to SAT10 (PubMed:25015739). The largest are SAT8, which encodes a putative polyketide synthase (PKS) with a conventional non-reducing architecture, and SAT10, a putative protein containing four ankyrin repeats and thus may be involved in protein scaffolding (PubMed:25015739). The putative short-chain reductase SAT3 may assist the PKS in some capacity (PubMed:25015739). SAT6 contains a secretory lipase domain and acts probably as a trichothecene esterase (PubMed:25015739). SAT5 encodes a putative acetyltransferase, and so, with SAT6, may affect endogenous protection from toxicity (PubMed:25015739). The probable transcription factor SAT9 may regulate the expression of the SC1 cluster (PubMed:25015739). SC2 encodes proteins SAT11 to SAT16, the largest of which encodes the putative reducing PKS SAT13 (PubMed:25015739). SAT11 is a cytochrome P450 monooxygenase, while SAT14 and SAT16 are probable acetyltransferases (PubMed:25015739). The SC2 cluster may be regulated by the transcription factor SAT15 (PubMed:25015739). SC3 is a small cluster that encodes 5 proteins, SAT17 to SAT21 (PubMed:25015739). SAT21 is a putative MFS-type transporter which may have a role in exporting secondary metabolites (PubMed:25015739). The four other proteins putatively encoded in SC3 include the taurine hydroxylase-like protein SAT17, the O-methyltransferase SAT18, the acetyltransferase SAT19, and the Cys6-type zinc finger SAT20, the latter being probably involved in regulation of SC3 expression (PubMed:25015739).
  Evidence for the pathway: experimental (PMID:25015739)
Member: Cytochrome P450 monooxygenase SAT11, gene SAT11, UniProt A0A084API1, EC 1.-.-.-
  Cofactors: heme
  Location: Membrane; Single-pass membrane protein
  Function: Cytochrome P450 monooxygenase; part of the satratoxin SC2 cluster involved in the biosynthesis of satratoxins, trichothecene mycotoxins that are associated with human food poisonings (PubMed:25015739). Satratoxins are suggested to be made by products of multiple gene clusters (SC1, SC2 and SC3) that encode 21 proteins in all, including polyketide synthases, acetyltransferases, and other enzymes expected to modify the trichothecene skeleton (PubMed:25015739). SC1 encodes 10 proteins, SAT1 to SAT10 (PubMed:25015739). The largest are SAT8, which encodes a putative polyketide synthase (PKS) with a conventional non-reducing architecture, and SAT10, a putative protein containing four ankyrin repeats and thus may be involved in protein scaffolding (PubMed:25015739). The putative short-chain reductase SAT3 may assist the PKS in some capacity (PubMed:25015739). SAT6 contains a secretory lipase domain and acts probably as a trichothecene esterase (PubMed:25015739). SAT5 encodes a putative acetyltransferase, and so, with SAT6, may affect endogenous protection from toxicity (PubMed:25015739). The probable transcription factor SAT9 may regulate the expression of the SC1 cluster (PubMed:25015739). SC2 encodes proteins SAT11 to SAT16, the largest of which encodes the putative reducing PKS SAT13 (PubMed:25015739). SAT11 is a cytochrome P450 monooxygenase, while SAT14 and SAT16 are probable acetyltransferases (PubMed:25015739). The SC2 cluster may be regulated by the transcription factor SAT15 (PubMed:25015739). SC3 is a small cluster that encodes 5 proteins, SAT17 to SAT21 (PubMed:25015739). SAT21 is a putative MFS-type transporter which may have a role in exporting secondary metabolites (PubMed:25015739). The four other proteins putatively encoded in SC3 include the taurine hydroxylase-like protein SAT17, the O-methyltransferase SAT18, the acetyltransferase SAT19, and the Cys6-type zinc finger SAT20, the latter being probably involved in regulation of SC3 expression (PubMed:25015739).
  Evidence for the pathway: experimental (PMID:25015739)
Member: Putative 15-O-acetyltransferase SAT12, gene SAT12, UniProt A0A084API2, EC 2.3.2.-
  Function: Putative 15-O-acetyltransferase; part of the satratoxin SC2 cluster involved in the biosynthesis of satratoxins, trichothecene mycotoxins that are associated with human food poisonings (PubMed:25015739). Satratoxins are suggested to be made by products of multiple gene clusters (SC1, SC2 and SC3) that encode 21 proteins in all, including polyketide synthases, acetyltransferases, and other enzymes expected to modify the trichothecene skeleton (PubMed:25015739). SC1 encodes 10 proteins, SAT1 to SAT10 (PubMed:25015739). The largest are SAT8, which encodes a putative polyketide synthase (PKS) with a conventional non-reducing architecture, and SAT10, a putative protein containing four ankyrin repeats and thus may be involved in protein scaffolding (PubMed:25015739). The putative short-chain reductase SAT3 may assist the PKS in some capacity (PubMed:25015739). SAT6 contains a secretory lipase domain and acts probably as a trichothecene esterase (PubMed:25015739). SAT5 encodes a putative acetyltransferase, and so, with SAT6, may affect endogenous protection from toxicity (PubMed:25015739). The probable transcription factor SAT9 may regulate the expression of the SC1 cluster (PubMed:25015739). SC2 encodes proteins SAT11 to SAT16, the largest of which encodes the putative reducing PKS SAT13 (PubMed:25015739). SAT11 is a cytochrome P450 monooxygenase, while SAT14 and SAT16 are probable acetyltransferases (PubMed:25015739). The SC2 cluster may be regulated by the transcription factor SAT15 (PubMed:25015739). SC3 is a small cluster that encodes 5 proteins, SAT17 to SAT21 (PubMed:25015739). SAT21 is a putative MFS-type transporter which may have a role in exporting secondary metabolites (PubMed:25015739). The four other proteins putatively encoded in SC3 include the taurine hydroxylase-like protein SAT17, the O-methyltransferase SAT18, the acetyltransferase SAT19, and the Cys6-type zinc finger SAT20, the latter being probably involved in regulation of SC3 expression (PubMed:25015739).
  Evidence for the pathway: experimental (PMID:25015739)
Member: Highly reducing polyketide synthase SAT13, gene SAT13, UniProt A0A084API3, EC 2.3.1.-
  Function: Highly reducing polyketide synthase; part of the satratoxin SC2 cluster involved in the biosynthesis of satratoxins, trichothecene mycotoxins that are associated with human food poisonings (PubMed:25015739). Satratoxins are suggested to be made by products of multiple gene clusters (SC1, SC2 and SC3) that encode 21 proteins in all, including polyketide synthases, acetyltransferases, and other enzymes expected to modify the trichothecene skeleton (PubMed:25015739). SC1 encodes 10 proteins, SAT1 to SAT10 (PubMed:25015739). The largest are SAT8, which encodes a putative polyketide synthase (PKS) with a conventional non-reducing architecture, and SAT10, a putative protein containing four ankyrin repeats and thus may be involved in protein scaffolding (PubMed:25015739). The putative short-chain reductase SAT3 may assist the PKS in some capacity (PubMed:25015739). SAT6 contains a secretory lipase domain and acts probably as a trichothecene esterase (PubMed:25015739). SAT5 encodes a putative acetyltransferase, and so, with SAT6, may affect endogenous protection from toxicity (PubMed:25015739). The probable transcription factor SAT9 may regulate the expression of the SC1 cluster (PubMed:25015739). SC2 encodes proteins SAT11 to SAT16, the largest of which encodes the putative reducing PKS SAT13 (PubMed:25015739). SAT11 is a cytochrome P450 monooxygenase, while SAT14 and SAT16 are probable acetyltransferases (PubMed:25015739). The SC2 cluster may be regulated by the transcription factor SAT15 (PubMed:25015739). SC3 is a small cluster that encodes 5 proteins, SAT17 to SAT21 (PubMed:25015739). SAT21 is a putative MFS-type transporter which may have a role in exporting secondary metabolites (PubMed:25015739). The four other proteins putatively encoded in SC3 include the taurine hydroxylase-like protein SAT17, the O-methyltransferase SAT18, the acetyltransferase SAT19, and the Cys6-type zinc finger SAT20, the latter being probably involved in regulation of SC3 expression (PubMed:25015739).
  Evidence for the pathway: experimental (PMID:25015739)
Member: Putative O-acetyltransferase SAT14, gene SAT14, UniProt A0A084API4, EC 2.3.1.-
  Function: Putative O-acetyltransferase; part of the satratoxin SC2 cluster involved in the biosynthesis of satratoxins, trichothecene mycotoxins that are associated with human food poisonings (PubMed:25015739). Satratoxins are suggested to be made by products of multiple gene clusters (SC1, SC2 and SC3) that encode 21 proteins in all, including polyketide synthases, acetyltransferases, and other enzymes expected to modify the trichothecene skeleton (PubMed:25015739). SC1 encodes 10 proteins, SAT1 to SAT10 (PubMed:25015739). The largest are SAT8, which encodes a putative polyketide synthase (PKS) with a conventional non-reducing architecture, and SAT10, a putative protein containing four ankyrin repeats and thus may be involved in protein scaffolding (PubMed:25015739). The putative short-chain reductase SAT3 may assist the PKS in some capacity (PubMed:25015739). SAT6 contains a secretory lipase domain and acts probably as a trichothecene esterase (PubMed:25015739). SAT5 encodes a putative acetyltransferase, and so, with SAT6, may affect endogenous protection from toxicity (PubMed:25015739). The probable transcription factor SAT9 may regulate the expression of the SC1 cluster (PubMed:25015739). SC2 encodes proteins SAT11 to SAT16, the largest of which encodes the putative reducing PKS SAT13 (PubMed:25015739). SAT11 is a cytochrome P450 monooxygenase, while SAT14 and SAT16 are probable acetyltransferases (PubMed:25015739). The SC2 cluster may be regulated by the transcription factor SAT15 (PubMed:25015739). SC3 is a small cluster that encodes 5 proteins, SAT17 to SAT21 (PubMed:25015739). SAT21 is a putative MFS-type transporter which may have a role in exporting secondary metabolites (PubMed:25015739). The four other proteins putatively encoded in SC3 include the taurine hydroxylase-like protein SAT17, the O-methyltransferase SAT18, the acetyltransferase SAT19, and the Cys6-type zinc finger SAT20, the latter being probably involved in regulation of SC3 expression (PubMed:25015739).
  Evidence for the pathway: experimental (PMID:25015739)
Member: Trichothecene 15-O-acetyltransferase SAT16, gene SAT16, UniProt A0A084API6, EC 2.3.1.-
  Function: Trichothecene 15-O-acetyltransferase; part of the satratoxin SC2 cluster involved in the biosynthesis of satratoxins, trichothecene mycotoxins that are associated with human food poisonings (PubMed:25015739). Satratoxins are suggested to be made by products of multiple gene clusters (SC1, SC2 and SC3) that encode 21 proteins in all, including polyketide synthases, acetyltransferases, and other enzymes expected to modify the trichothecene skeleton (PubMed:25015739). SC1 encodes 10 proteins, SAT1 to SAT10 (PubMed:25015739). The largest are SAT8, which encodes a putative polyketide synthase (PKS) with a conventional non-reducing architecture, and SAT10, a putative protein containing four ankyrin repeats and thus may be involved in protein scaffolding (PubMed:25015739). The putative short-chain reductase SAT3 may assist the PKS in some capacity (PubMed:25015739). SAT6 contains a secretory lipase domain and acts probably as a trichothecene esterase (PubMed:25015739). SAT5 encodes a putative acetyltransferase, and so, with SAT6, may affect endogenous protection from toxicity (PubMed:25015739). The probable transcription factor SAT9 may regulate the expression of the SC1 cluster (PubMed:25015739). SC2 encodes proteins SAT11 to SAT16, the largest of which encodes the putative reducing PKS SAT13 (PubMed:25015739). SAT11 is a cytochrome P450 monooxygenase, while SAT14 and SAT16 are probable acetyltransferases (PubMed:25015739). The SC2 cluster may be regulated by the transcription factor SAT15 (PubMed:25015739). SC3 is a small cluster that encodes 5 proteins, SAT17 to SAT21 (PubMed:25015739). SAT21 is a putative MFS-type transporter which may have a role in exporting secondary metabolites (PubMed:25015739). The four other proteins putatively encoded in SC3 include the taurine hydroxylase-like protein SAT17, the O-methyltransferase SAT18, the acetyltransferase SAT19, and the Cys6-type zinc finger SAT20, the latter being probably involved in regulation of SC3 expression (PubMed:25015739).
  Evidence for the pathway: experimental (PMID:25015739)
Member: Taurine hydroxylase-like protein SAT17, gene SAT17, UniProt A0A084AFG6, EC 1.-.-.-
  Function: Taurine hydroxylase-like protein; part of the satratoxin SC3 cluster involved in the biosynthesis of satratoxins, trichothecene mycotoxins that are associated with human food poisonings (PubMed:25015739). Satratoxins are suggested to be made by products of multiple gene clusters (SC1, SC2 and SC3) that encode 21 proteins in all, including polyketide synthases, acetyltransferases, and other enzymes expected to modify the trichothecene skeleton (PubMed:25015739). SC1 encodes 10 proteins, SAT1 to SAT10 (PubMed:25015739). The largest are SAT8, which encodes a putative polyketide synthase (PKS) with a conventional non-reducing architecture, and SAT10, a putative protein containing four ankyrin repeats and thus may be involved in protein scaffolding (PubMed:25015739). The putative short-chain reductase SAT3 may assist the PKS in some capacity (PubMed:25015739). SAT6 contains a secretory lipase domain and acts probably as a trichothecene esterase (PubMed:25015739). SAT5 encodes a putative acetyltransferase, and so, with SAT6, may affect endogenous protection from toxicity (PubMed:25015739). The probable transcription factor SAT9 may regulate the expression of the SC1 cluster (PubMed:25015739). SC2 encodes proteins SAT11 to SAT16, the largest of which encodes the putative reducing PKS SAT13 (PubMed:25015739). SAT11 is a cytochrome P450 monooxygenase, while SAT14 and SAT16 are probable acetyltransferases (PubMed:25015739). The SC2 cluster may be regulated by the transcription factor SAT15 (PubMed:25015739). SC3 is a small cluster that encodes 5 proteins, SAT17 to SAT21 (PubMed:25015739). SAT21 is a putative MFS-type transporter which may have a role in exporting secondary metabolites (PubMed:25015739). The four other proteins putatively encoded in SC3 include the taurine hydroxylase-like protein SAT17, the O-methyltransferase SAT18, the acetyltransferase SAT19, and the Cys6-type zinc finger SAT20, the latter being probably involved in regulation of SC3 expression (PubMed:25015739).
  Evidence for the pathway: experimental (PMID:25015739)
Member: O-methyltransferase SAT18, gene SAT18, UniProt A0A084AFG7, EC 2.1.1.-
  Function: O-methyltransferase; part of the satratoxin SC3 cluster involved in the biosynthesis of satratoxins, trichothecene mycotoxins that are associated with human food poisonings (PubMed:25015739). Satratoxins are suggested to be made by products of multiple gene clusters (SC1, SC2 and SC3) that encode 21 proteins in all, including polyketide synthases, acetyltransferases, and other enzymes expected to modify the trichothecene skeleton (PubMed:25015739). SC1 encodes 10 proteins, SAT1 to SAT10 (PubMed:25015739). The largest are SAT8, which encodes a putative polyketide synthase (PKS) with a conventional non-reducing architecture, and SAT10, a putative protein containing four ankyrin repeats and thus may be involved in protein scaffolding (PubMed:25015739). The putative short-chain reductase SAT3 may assist the PKS in some capacity (PubMed:25015739). SAT6 contains a secretory lipase domain and acts probably as a trichothecene esterase (PubMed:25015739). SAT5 encodes a putative acetyltransferase, and so, with SAT6, may affect endogenous protection from toxicity (PubMed:25015739). The probable transcription factor SAT9 may regulate the expression of the SC1 cluster (PubMed:25015739). SC2 encodes proteins SAT11 to SAT16, the largest of which encodes the putative reducing PKS SAT13 (PubMed:25015739). SAT11 is a cytochrome P450 monooxygenase, while SAT14 and SAT16 are probable acetyltransferases (PubMed:25015739). The SC2 cluster may be regulated by the transcription factor SAT15 (PubMed:25015739). SC3 is a small cluster that encodes 5 proteins, SAT17 to SAT21 (PubMed:25015739). SAT21 is a putative MFS-type transporter which may have a role in exporting secondary metabolites (PubMed:25015739). The four other proteins putatively encoded in SC3 include the taurine hydroxylase-like protein SAT17, the O-methyltransferase SAT18, the acetyltransferase SAT19, and the Cys6-type zinc finger SAT20, the latter being probably involved in regulation of SC3 expression (PubMed:25015739).
  Evidence for the pathway: experimental (PMID:25015739)
Member: Acetyltransferase, gene SAT19, UniProt A0A084AFG8, EC 2.3.1.-
  Function: Acetyltransferase; part of the satratoxin SC3 cluster involved in the biosynthesis of satratoxins, trichothecene mycotoxins that are associated with human food poisonings (PubMed:25015739). Satratoxins are suggested to be made by products of multiple gene clusters (SC1, SC2 and SC3) that encode 21 proteins in all, including polyketide synthases, acetyltransferases, and other enzymes expected to modify the trichothecene skeleton (PubMed:25015739). SC1 encodes 10 proteins, SAT1 to SAT10 (PubMed:25015739). The largest are SAT8, which encodes a putative polyketide synthase (PKS) with a conventional non-reducing architecture, and SAT10, a putative protein containing four ankyrin repeats and thus may be involved in protein scaffolding (PubMed:25015739). The putative short-chain reductase SAT3 may assist the PKS in some capacity (PubMed:25015739). SAT6 contains a secretory lipase domain and acts probably as a trichothecene esterase (PubMed:25015739). SAT5 encodes a putative acetyltransferase, and so, with SAT6, may affect endogenous protection from toxicity (PubMed:25015739). The probable transcription factor SAT9 may regulate the expression of the SC1 cluster (PubMed:25015739). SC2 encodes proteins SAT11 to SAT16, the largest of which encodes the putative reducing PKS SAT13 (PubMed:25015739). SAT11 is a cytochrome P450 monooxygenase, while SAT14 and SAT16 are probable acetyltransferases (PubMed:25015739). The SC2 cluster may be regulated by the transcription factor SAT15 (PubMed:25015739). SC3 is a small cluster that encodes 5 proteins, SAT17 to SAT21 (PubMed:25015739). SAT21 is a putative MFS-type transporter which may have a role in exporting secondary metabolites (PubMed:25015739). The four other proteins putatively encoded in SC3 include the taurine hydroxylase-like protein SAT17, the O-methyltransferase SAT18, the acetyltransferase SAT19, and the Cys6-type zinc finger SAT20, the latter being probably involved in regulation of SC3 expression (PubMed:25015739).
  Evidence for the pathway: experimental (PMID:25015739)
Member: Short-chain dehydrogenase/reductase SAT2, gene SAT2, UniProt A0A084B9Z0, EC 1.-.-.-
  Function: Short-chain dehydrogenase/reductase; part of the satratoxin SC1 cluster involved in the biosynthesis of satratoxins, trichothecene mycotoxins that are associated with human food poisonings (PubMed:25015739). Satratoxins are suggested to be made by products of multiple gene clusters (SC1, SC2 and SC3) that encode 21 proteins in all, including polyketide synthases, acetyltransferases, and other enzymes expected to modify the trichothecene skeleton (PubMed:25015739). SC1 encodes 10 proteins, SAT1 to SAT10 (PubMed:25015739). The largest are SAT8, which encodes a putative polyketide synthase (PKS) with a conventional non-reducing architecture, and SAT10, a putative protein containing four ankyrin repeats and thus may be involved in protein scaffolding (PubMed:25015739). The putative short-chain reductase SAT3 may assist the PKS in some capacity (PubMed:25015739). SAT6 contains a secretory lipase domain and acts probably as a trichothecene esterase (PubMed:25015739). SAT5 encodes a putative acetyltransferase, and so, with SAT6, may affect endogenous protection from toxicity (PubMed:25015739). The probable transcription factor SAT9 may regulate the expression of the SC1 cluster (PubMed:25015739). SC2 encodes proteins SAT11 to SAT16, the largest of which encodes the putative reducing PKS SAT13 (PubMed:25015739). SAT11 is a cytochrome P450 monooxygenase, while SAT14 and SAT16 are probable acetyltransferases (PubMed:25015739). The SC2 cluster may be regulated by the transcription factor SAT15 (PubMed:25015739). SC3 is a small cluster that encodes 5 proteins, SAT17 to SAT21 (PubMed:25015739). SAT21 is a putative MFS-type transporter which may have a role in exporting secondary metabolites (PubMed:25015739). The four other proteins putatively encoded in SC3 include the taurine hydroxylase-like protein SAT17, the O-methyltransferase SAT18, the acetyltransferase SAT19, and the Cys6-type zinc finger SAT20, the latter being probably involved in regulation of SC3 expression (PubMed:25015739).
  Evidence for the pathway: experimental (PMID:25015739)
Member: Short-chain dehydrogenase/reductase SAT3, gene SAT3, UniProt A0A084B9Z1, EC 1.-.-.-
  Function: Short-chain dehydrogenase/reductase; part of the satratoxin SC1 cluster involved in the biosynthesis of satratoxins, trichothecene mycotoxins that are associated with human food poisonings (PubMed:25015739). Satratoxins are suggested to be made by products of multiple gene clusters (SC1, SC2 and SC3) that encode 21 proteins in all, including polyketide synthases, acetyltransferases, and other enzymes expected to modify the trichothecene skeleton (PubMed:25015739). SC1 encodes 10 proteins, SAT1 to SAT10 (PubMed:25015739). The largest are SAT8, which encodes a putative polyketide synthase (PKS) with a conventional non-reducing architecture, and SAT10, a putative protein containing four ankyrin repeats and thus may be involved in protein scaffolding (PubMed:25015739). The putative short-chain reductase SAT3 may assist the PKS in some capacity (PubMed:25015739). SAT6 contains a secretory lipase domain and acts probably as a trichothecene esterase (PubMed:25015739). SAT5 encodes a putative acetyltransferase, and so, with SAT6, may affect endogenous protection from toxicity (PubMed:25015739). The probable transcription factor SAT9 may regulate the expression of the SC1 cluster (PubMed:25015739). SC2 encodes proteins SAT11 to SAT16, the largest of which encodes the putative reducing PKS SAT13 (PubMed:25015739). SAT11 is a cytochrome P450 monooxygenase, while SAT14 and SAT16 are probable acetyltransferases (PubMed:25015739). The SC2 cluster may be regulated by the transcription factor SAT15 (PubMed:25015739). SC3 is a small cluster that encodes 5 proteins, SAT17 to SAT21 (PubMed:25015739). SAT21 is a putative MFS-type transporter which may have a role in exporting secondary metabolites (PubMed:25015739). The four other proteins putatively encoded in SC3 include the taurine hydroxylase-like protein SAT17, the O-methyltransferase SAT18, the acetyltransferase SAT19, and the Cys6-type zinc finger SAT20, the latter being probably involved in regulation of SC3 expression (PubMed:25015739).
  Evidence for the pathway: experimental (PMID:25015739)
Member: Satratoxin biosynthesis SC1 cluster protein 4, gene SAT4, UniProt A0A084B9Z2
  Location: Membrane; Multi-pass membrane protein
  Function: Part of the satratoxin SC1 cluster involved in the biosynthesis of satratoxins, trichothecene mycotoxins that are associated with human food poisonings (PubMed:25015739). Satratoxins are suggested to be made by products of multiple gene clusters (SC1, SC2 and SC3) that encode 21 proteins in all, including polyketide synthases, acetyltransferases, and other enzymes expected to modify the trichothecene skeleton (PubMed:25015739). SC1 encodes 10 proteins, SAT1 to SAT10 (PubMed:25015739). The largest are SAT8, which encodes a putative polyketide synthase (PKS) with a conventional non-reducing architecture, and SAT10, a putative protein containing four ankyrin repeats and thus may be involved in protein scaffolding (PubMed:25015739). The putative short-chain reductase SAT3 may assist the PKS in some capacity (PubMed:25015739). SAT6 contains a secretory lipase domain and acts probably as a trichothecene esterase (PubMed:25015739). SAT5 encodes a putative acetyltransferase, and so, with SAT6, may affect endogenous protection from toxicity (PubMed:25015739). The probable transcription factor SAT9 may regulate the expression of the SC1 cluster (PubMed:25015739). SC2 encodes proteins SAT11 to SAT16, the largest of which encodes the putative reducing PKS SAT13 (PubMed:25015739). SAT11 is a cytochrome P450 monooxygenase, while SAT14 and SAT16 are probable acetyltransferases (PubMed:25015739). The SC2 cluster may be regulated by the transcription factor SAT15 (PubMed:25015739). SC3 is a small cluster that encodes 5 proteins, SAT17 to SAT21 (PubMed:25015739). SAT21 is a putative MFS-type transporter which may have a role in exporting secondary metabolites (PubMed:25015739). The four other proteins putatively encoded in SC3 include the taurine hydroxylase-like protein SAT17, the O-methyltransferase SAT18, the acetyltransferase SAT19, and the Cys6-type zinc finger SAT20, the latter being probably involved in regulation of SC3 expression (PubMed:25015739).
  Evidence for the pathway: experimental (PMID:25015739)
Member: O-acetyltransferase SAT5, gene SAT5, UniProt A0A084B9Z3, EC 2.3.1.-
  Function: O-acetyltransferase; part of the satratoxin SC1 cluster involved in the biosynthesis of satratoxins, trichothecene mycotoxins that are associated with human food poisonings (PubMed:25015739). Satratoxins are suggested to be made by products of multiple gene clusters (SC1, SC2 and SC3) that encode 21 proteins in all, including polyketide synthases, acetyltransferases, and other enzymes expected to modify the trichothecene skeleton (PubMed:25015739). SC1 encodes 10 proteins, SAT1 to SAT10 (PubMed:25015739). The largest are SAT8, which encodes a putative polyketide synthase (PKS) with a conventional non-reducing architecture, and SAT10, a putative protein containing four ankyrin repeats and thus may be involved in protein scaffolding (PubMed:25015739). The putative short-chain reductase SAT3 may assist the PKS in some capacity (PubMed:25015739). SAT6 contains a secretory lipase domain and acts probably as a trichothecene esterase (PubMed:25015739). SAT5 encodes a putative acetyltransferase, and so, with SAT6, may affect endogenous protection from toxicity (PubMed:25015739). The probable transcription factor SAT9 may regulate the expression of the SC1 cluster (PubMed:25015739). SC2 encodes proteins SAT11 to SAT16, the largest of which encodes the putative reducing PKS SAT13 (PubMed:25015739). SAT11 is a cytochrome P450 monooxygenase, while SAT14 and SAT16 are probable acetyltransferases (PubMed:25015739). The SC2 cluster may be regulated by the transcription factor SAT15 (PubMed:25015739). SC3 is a small cluster that encodes 5 proteins, SAT17 to SAT21 (PubMed:25015739). SAT21 is a putative MFS-type transporter which may have a role in exporting secondary metabolites (PubMed:25015739). The four other proteins putatively encoded in SC3 include the taurine hydroxylase-like protein SAT17, the O-methyltransferase SAT18, the acetyltransferase SAT19, and the Cys6-type zinc finger SAT20, the latter being probably involved in regulation of SC3 expression (PubMed:25015739).
  Evidence for the pathway: experimental (PMID:25015739)
Member: Probable trichothecene esterase SAT6, gene SAT6, UniProt A0A084B9Z4, EC 3.1.1.-
  Function: Probable trichothecene esterase; part of the satratoxin SC1 cluster involved in the biosynthesis of satratoxins, trichothecene mycotoxins that are associated with human food poisonings (PubMed:25015739). Satratoxins are suggested to be made by products of multiple gene clusters (SC1, SC2 and SC3) that encode 21 proteins in all, including polyketide synthases, acetyltransferases, and other enzymes expected to modify the trichothecene skeleton (PubMed:25015739). SC1 encodes 10 proteins, SAT1 to SAT10 (PubMed:25015739). The largest are SAT8, which encodes a putative polyketide synthase (PKS) with a conventional non-reducing architecture, and SAT10, a putative protein containing four ankyrin repeats and thus may be involved in protein scaffolding (PubMed:25015739). The putative short-chain reductase SAT3 may assist the PKS in some capacity (PubMed:25015739). SAT6 contains a secretory lipase domain and acts probably as a trichothecene esterase (PubMed:25015739). SAT5 encodes a putative acetyltransferase, and so, with SAT6, may affect endogenous protection from toxicity (PubMed:25015739). The probable transcription factor SAT9 may regulate the expression of the SC1 cluster (PubMed:25015739). SC2 encodes proteins SAT11 to SAT16, the largest of which encodes the putative reducing PKS SAT13 (PubMed:25015739). SAT11 is a cytochrome P450 monooxygenase, while SAT14 and SAT16 are probable acetyltransferases (PubMed:25015739). The SC2 cluster may be regulated by the transcription factor SAT15 (PubMed:25015739). SC3 is a small cluster that encodes 5 proteins, SAT17 to SAT21 (PubMed:25015739). SAT21 is a putative MFS-type transporter which may have a role in exporting secondary metabolites (PubMed:25015739). The four other proteins putatively encoded in SC3 include the taurine hydroxylase-like protein SAT17, the O-methyltransferase SAT18, the acetyltransferase SAT19, and the Cys6-type zinc finger SAT20, the latter being probably involved in regulation of SC3 expression (PubMed:25015739).
  Evidence for the pathway: experimental (PMID:25015739)
Member: FAD-dependent monooxygenase SAT7, gene SAT7, UniProt A0A084B9Z5, EC 1.-.-.-
  Cofactors: FAD
  Location: Membrane; Single-pass membrane protein
  Function: FAD-dependent monooxygenase; part of the satratoxin SC1 cluster involved in the biosynthesis of satratoxins, trichothecene mycotoxins that are associated with human food poisonings (PubMed:25015739). Satratoxins are suggested to be made by products of multiple gene clusters (SC1, SC2 and SC3) that encode 21 proteins in all, including polyketide synthases, acetyltransferases, and other enzymes expected to modify the trichothecene skeleton (PubMed:25015739). SC1 encodes 10 proteins, SAT1 to SAT10 (PubMed:25015739). The largest are SAT8, which encodes a putative polyketide synthase (PKS) with a conventional non-reducing architecture, and SAT10, a putative protein containing four ankyrin repeats and thus may be involved in protein scaffolding (PubMed:25015739). The putative short-chain reductase SAT3 may assist the PKS in some capacity (PubMed:25015739). SAT6 contains a secretory lipase domain and acts probably as a trichothecene esterase (PubMed:25015739). SAT5 encodes a putative acetyltransferase, and so, with SAT6, may affect endogenous protection from toxicity (PubMed:25015739). The probable transcription factor SAT9 may regulate the expression of the SC1 cluster (PubMed:25015739). SC2 encodes proteins SAT11 to SAT16, the largest of which encodes the putative reducing PKS SAT13 (PubMed:25015739). SAT11 is a cytochrome P450 monooxygenase, while SAT14 and SAT16 are probable acetyltransferases (PubMed:25015739). The SC2 cluster may be regulated by the transcription factor SAT15 (PubMed:25015739). SC3 is a small cluster that encodes 5 proteins, SAT17 to SAT21 (PubMed:25015739). SAT21 is a putative MFS-type transporter which may have a role in exporting secondary metabolites (PubMed:25015739). The four other proteins putatively encoded in SC3 include the taurine hydroxylase-like protein SAT17, the O-methyltransferase SAT18, the acetyltransferase SAT19, and the Cys6-type zinc finger SAT20, the latter being probably involved in regulation of SC3 expression (PubMed:25015739).
  Evidence for the pathway: experimental (PMID:25015739)
Member: Non-reducing polyketide synthase SAT8, gene SAT8, UniProt A0A084B9Z6, EC 2.3.1.-
  Cofactors: pantetheine 4'-phosphate
  Function: Non-reducing polyketide synthase; part of the satratoxin SC1 cluster involved in the biosynthesis of satratoxins, trichothecene mycotoxins that are associated with human food poisonings (PubMed:25015739). Satratoxins are suggested to be made by products of multiple gene clusters (SC1, SC2 and SC3) that encode 21 proteins in all, including polyketide synthases, acetyltransferases, and other enzymes expected to modify the trichothecene skeleton (PubMed:25015739). SC1 encodes 10 proteins, SAT1 to SAT10 (PubMed:25015739). The largest are SAT8, which encodes a putative polyketide synthase (PKS) with a conventional non-reducing architecture, and SAT10, a putative protein containing four ankyrin repeats and thus may be involved in protein scaffolding (PubMed:25015739). The putative short-chain reductase SAT3 may assist the PKS in some capacity (PubMed:25015739). SAT6 contains a secretory lipase domain and acts probably as a trichothecene esterase (PubMed:25015739). SAT5 encodes a putative acetyltransferase, and so, with SAT6, may affect endogenous protection from toxicity (PubMed:25015739). The probable transcription factor SAT9 may regulate the expression of the SC1 cluster (PubMed:25015739). SC2 encodes proteins SAT11 to SAT16, the largest of which encodes the putative reducing PKS SAT13 (PubMed:25015739). SAT11 is a cytochrome P450 monooxygenase, while SAT14 and SAT16 are probable acetyltransferases (PubMed:25015739). The SC2 cluster may be regulated by the transcription factor SAT15 (PubMed:25015739). SC3 is a small cluster that encodes 5 proteins, SAT17 to SAT21 (PubMed:25015739). SAT21 is a putative MFS-type transporter which may have a role in exporting secondary metabolites (PubMed:25015739). The four other proteins putatively encoded in SC3 include the taurine hydroxylase-like protein SAT17, the O-methyltransferase SAT18, the acetyltransferase SAT19, and the Cys6-type zinc finger SAT20, the latter being probably involved in regulation of SC3 expression (PubMed:25015739).
  Evidence for the pathway: experimental (PMID:25015739)
